Galactose metabolism in Chloroflexus aggregans (strain MD-66 / DSM 9485)

Class: Carbohydrate metabolism

Member: Galactokinase, gene galK (Cagg_0171), UniProt B8GCS2, EC 2.7.1.6
  alpha-D-galactose + ATP = alpha-D-galactose 1-phosphate + ADP + H(+) [RHEA:13553]
  Location: Cytoplasm
  Function: Catalyzes the transfer of the gamma-phosphate of ATP to D-galactose to form alpha-D-galactose-1-phosphate (Gal-1-P).
  Evidence for the pathway: by sequence model
